TMEM33 (Homo sapiens): relations recorded in Comparative Toxicogenomics Database
This database curates links between chemicals and genes. Its gene-to-gene pairs are inferred by rule, often only because both genes are linked to the same chemical, so the cited papers may not show a direct effect.

TMEM33 has its expression controlled by FGF2 [PMID 37664457].
TMEM33 is affected by 2,4,6-tribromophenol [PMID 31675489]; 2,4-dibromophenyl 2,4,6-tribromophenyl ether [PMID 31675489]; 3,3',5,5'-tetrabromobisphenol A [PMID 31675489]; 5-fluorouracil [PMID 16510598]; CGP 52608 [PMID 28238834]; N(alpha)-methyl-L-tryptophan [PMID 31054353]; Resveratrol [PMID 23557933]; benzo[a]pyrene [PMID 27901495]; bisphenol A [PMID 31675489, 34186270, 37567409]; cadmium atom [PMID 35301059]; cisplatin [PMID 27594783]; copper(II) sulfate [PMID 19549813]; cyclosporin A [PMID 25562108, 27989131]; decabromodiphenyl ether [PMID 31675489]; geldanamycin [PMID 26705709]; isotretinoin [PMID 20436886]; ivermectin [PMID 32959892]; methylmercury chloride [PMID 28001369]; thimerosal [PMID 27188386]; valproic acid [PMID 23179753, 29154799]; vorinostat [PMID 27188386].
TMEM33 is in a complex with RORA.